Transport systems of one family in the Transporter Classification Database (Putative transport proteins).

Uncharacterized protein of 247 aas and 6 TMSs.
  Example: UP of Clavibacter nebraskensis
  Protein: WP_015490561.1 - hypothetical protein - Clavibacter nebraskensis - 6 TMS

Uncharacterized protein of 216 aas and 6 TMSs
  Example: UP of Lokiarchaeum sp. GC14_75
  Protein: KKK43238.1 - hypothetical protein Lokiarch_28670 - Lokiarchaeum sp. GC14_75 - 6 TMS

Uncharacterized protein of 214 aas and 6 TMSs
  Example: UP of Rhizobium miluonense
  Protein: WP_092854710.1 - hypothetical protein - Rhizobium miluonense - 6 TMS

Uncharacterized membrane protein of 232 aas and 6 TMSs.
  Example: UP of Streptococcus pneumoniae
  Protein: CKJ19992.1 - membrane protein - Streptococcus pneumoniae - 6 TMS

Uncharacterized protein of 216 aas and 6 TMSs
  Example: UP of Devosia insulae
  Protein: WP_069909221.1 - hypothetical protein - Devosia insulae - 6 TMS

Uncharacterized protein of 277 aas and 6 TMSs
  Example: UP of Spiroplasma helicoides
  Protein: WP_069116643.1 - hypothetical protein - Spiroplasma helicoides - 6 TMS

Together, these records describe The Prokaryotic 6 TMS Protein (Pr6Pr) Family (TC 9.B.302).